Reaction: (E)-4-hydroxyphenylacetaldehyde oxime,[reduced NADPH-hemoprotein reductase]:oxygen oxidoreductase
KEGG reaction R05728

[Equation]
(E)-4-Hydroxyphenylacetaldehyde oxime + [Reduced NADPH---hemoprotein reductase] + Oxygen <=> (S)-4-Hydroxymandelonitrile + [Oxidized NADPH---hemoprotein reductase] + 2 H2O

[Compounds]
  H2O (C00001, H2O)
  Oxygen (C00007, O2)
  [Reduced NADPH---hemoprotein reductase] (C03024)
  [Oxidized NADPH---hemoprotein reductase] (C03161)
  (S)-4-Hydroxymandelonitrile (C03742, C8H7NO2)
  (E)-4-Hydroxyphenylacetaldoxime (C04350, C8H9NO2)

[Pathways]
  Cyanoamino acid metabolism (map00460)
  Metabolic pathways (map01100)
  Biosynthesis of secondary metabolites (map01110)

[Modules]
  Cyanogenic glycoside biosynthesis, tyrosine => dhurrin (M00369)

[Enzymes]
  4-hydroxyphenylacetaldehyde oxime monooxygenase (EC 1.14.14.37)

[Orthologs]
  4-hydroxyphenylacetaldehyde oxime monooxygenase (CYP71E1, K13029)

[Comment]
  three-step reaction (R11442+R04306+R02708)

[Cross-references]
  RHEA: 18404

[References]
  Bak S et al. Cloning of three A-type cytochromes P450, CYP71E1, CYP98, and CYP99 from Sorghum bicolor (L.) Moench by a PCR approach and identification by expression in Escherichia coli of CYP71E1 as a multifunctional cytochrome P450 in the biosynthesis of the cyanogenic glucoside dhurrin. Plant Mol Biol 36:393-405 (1998) PMID:9484480
